Organism: Shewanella amazonensis SB2B
Source: RegPrecise 3
Regulator type: Transcription factor
Regulation mode: repressor
Size: 10 genes in 4 operons
Method: comparative genomics reconstruction; positions are relative to the first gene's start codon

Regulated operons:
Operon omp_nag-trpX
  Site: CATGACAGCGTTGTCATT at -75 (score 6.2)
  omp_nag (Sama_0938): N-acetylglucosamine-regulated TonB-dependent outer membrane receptor
  trpX (Sama_0939): Tryptophan halogenase
Operon nagP
  Site: AATGACAGCGTTGTCTTT at -167 (score 6.1)
  nagP (Sama_0948): N-acetylglucosamine transporter, NagP
Operon pilM-mcp_nag-hex
  Site: AATGACAGCGTTGTCATT at -282 (score 6.4)
  pilM (Sama_0941): homolog of type IV pilus assembly protein PilM
  mcp_nag (Sama_0942): N-acetylglucosamine regulated methyl-accepting chemotaxis protein
  hex (Sama_0943): Beta-hexosaminidase (EC 3.2.1.52)
Operon nagK-nagB2-nagA-nagX
  Site: AATGACAACGCTGTCATT at -105 (score 6.4)
  nagK (Sama_0944): N-acetylglucosamine kinase of eukaryotic type (EC 2.7.1.59)
  nagB2 (Sama_0945): Glucosamine-6-phosphate deaminase [isomerizing], alternative (EC 3.5.99.6)
  nagA (Sama_0946): N-acetylglucosamine-6-phosphate deacetylase (EC 3.5.1.25)
  nagX (Sama_0947): N-acetylglucosamine related transporter, NagX

Regulon: NagR regulon
Biological process: N-acetylglucosamine utilization
Effector: N-acetylglucosamine
Regulator family: LacI
Regulator locus tag: Sama_0937
Regulog: NagR - Shewanellaceae
